Text mining of the figure suggests these Homo sapiens genes: CGAS, SLC19A1, IRF3, RELA
Text mining of the figure suggests these Mus musculus genes: Cgas, Slc19a1, Irf3, Rela

Caption: In early preneoplastic cells, the cGAS-STING pathway exerts its function as a tumor suppressor against oncogenic effects induced by DNA damage. Several sources of DNA damage, such as oxidative stress, radiation, low chromosome instability, hyper-activation of oncogene signaling, and chemotherapies, generates cytosolic DNA, which is sensed by cGAS within tumors. cGAS, in turn stimulates STING to upregulate the expression of type 1 IFN, ISG, and SASP genes. Through an unknown mechanism, STING-mediated autophagy may cooperate with IRF3 and canonical NF-κB signaling to inhibit or delay cancer progression. In addition, the cGAS-STING pathway allows crosstalk between tumors and neighboring immune cells to regulate antitumor immunity. Tumor-derived cGAMP and tumor DNA licenses antigen presenting cells, such as dendritic cells, to activate cGAS-STING signaling, triggering immune cells to mediate tumor clearance. Artwork by Terry Helms, Graphics Department, MSKCC.
Paper: The cytosolic DNA-sensing cGAS-STING pathway in cancer. John Kwon, et al. Cancer Discov. ;10(1):26-39. PMC7151642, F3
Pathway figure: Tumor Suppressive Roles of cGAS-STING
